A biochemical reaction

## Equation
(S)-Hydroxydecanoyl-CoA <=> trans-Dec-2-enoyl-CoA + H2O

## Compounds
- H2O (C00001, H2O)
- (S)-Hydroxydecanoyl-CoA (C05264, C31H54N7O18P3S)
- trans-Dec-2-enoyl-CoA (C05275, C31H52N7O17P3S)

## Substrate-product pairs
- (S)-Hydroxydecanoyl-CoA / trans-Dec-2-enoyl-CoA (RC01095)

## Pathways
- Fatty acid elongation (map00062)
- Fatty acid degradation (map00071)
- Metabolic pathways (map01100)
- Fatty acid metabolism (map01212)

## Modules
- Fatty acid elongation in mitochondria (M00085)
- beta-Oxidation (M00087)

Name of this reaction: (S)-hydroxydecanoyl-CoA hydro-lyase
KEGG reaction R04744

## Enzymes
- enoyl-CoA hydratase (EC 4.2.1.17)
- medium-chain-enoyl-CoA hydratase (EC 4.2.1.74)

## Orthologs
- enoyl-CoA hydratase (paaF, echA, K01692): Arabidopsis ECHIA; E. coli paaF
- 3-hydroxyacyl-CoA dehydrogenase / enoyl-CoA hydratase / 3-hydroxybutyryl-CoA epimerase (fadJ, K01782): E. coli fadJ
- 3-hydroxyacyl-CoA dehydrogenase / enoyl-CoA hydratase / 3-hydroxybutyryl-CoA epimerase / enoyl-CoA isomerase (fadB, K01825): E. coli fadB
- enoyl-CoA hydratase (ECHS1, K07511): human ECHS1
- enoyl-CoA hydratase / 3-hydroxyacyl-CoA dehydrogenase / 3,2-trans-enoyl-CoA isomerase (EHHADH, K07514): human EHHADH
- enoyl-CoA hydratase / long-chain 3-hydroxyacyl-CoA dehydrogenase (HADHA, K07515): human HADHA
- enoyl-CoA hydratase/3-hydroxyacyl-CoA dehydrogenase (MFP2, K10527): Arabidopsis MFP2, AIM1
- enoyl-CoA hydratase (fadB, K13767)

## Cross-references
- RHEA: 31194
